SLC37A3 (Homo sapiens): relations recorded in Comparative Toxicogenomics Database

SLC37A3 is affected by 17beta-estradiol [PMID 31614463]; Delta(9)-tetrahydrocannabinol [PMID 29691375]; Resveratrol [PMID 23557933]; T-2 toxin [PMID 31863870]; acrolein [PMID 32699268]; all-trans-retinoic acid [PMID 33167477]; alpha-pinene [PMID 32699268]; benzo[a]pyrene [PMID 27901495]; cyclosporin A [PMID 25562108]; dicrotophos [PMID 28302478]; doxorubicin [PMID 29803840]; naphthoquinone [PMID 23811387]; nickel sulfate [PMID 22714537]; ozone [PMID 32699268]; volatile organic compound [PMID 32699268].